Organism: Bothrops pauloensis
EC: 3.4.21.-
Specific function: Thrombin-like enzyme that has high clotting activity upon bovine and human plasma. Has also fibrinogenoltic activity by rapidly hydrolyzing Aalpha chain of fibrinogen (FGA), and partially consumes Bbeta chain (FGB). Has high catalytic activity upon substrates such as TAME, and specific substrates for thrombin S-2238 and S-2288. Also hydrolyzes specific substrates for kallikrein (S-2266 and S-2302), however, no release of kinin upon plasma has been determined. When administered intraperitoneally in mice, causes defibrinogenation, making the plasma incoagulable.

## Associated metabolites
Tame

## Gene Ontology
Cellular component: extracellular region
Molecular function: toxin activity; serine-type peptidase activity

## References
PMID 19539638

Protein: Thrombin-like enzyme BpSP-1 (UniProt P0DJF1, HMDBP14444); also called SVTLE BpSP-1, Fibrinogen-clotting enzyme, Snake venom serine protease, Thrombin-like enzyme BpSP-I, SVSP, SVTLE BpSP-I